Rho/ROCK Pathway and Noncoding RNAs: Implications in Ischemic Stroke and Spinal Cord Injury
Rho/ROCK Pathway and Noncoding RNAs: Implications in Ischemic Stroke and Spinal Cord Injury. Tetsu Kimura, et al. Int J Mol Sci. 2021 Nov;22(21):11573. PMC8584200, F1

Representative downstream effectors of the Rho/ROCK pathway involved in fundamental biological roles in cellular function. RhoGEF: Rho guanine nucleotide exchange factor; RhoGAP: Rho GTPase activating protein; MLC: myosin light chain; ERM: ezrin/radixin/moesin; LIMK: LIM kinase; CRMP2: collapsin response mediator protein 2.

Automatic matches of the figure's words to Homo sapiens gene names (unchecked): LIMK1, MLC1, RHO, RHOD, RHOA, RHOB, RHOC, ARHGAP1, ACTA1, ACTA2, ACTB, ACTC1, ACTG1, ACTG2, ROCK1, ROCK2, DPYSL2
